Ortholog: 3-butenylglucosinolate 2-hydroxylase
KEGG ortholog K29296
Symbol: GSL-OH

## Reactions catalysed
Gluconapin <=> Progoitrin (R13777)

## Pathways
Glucosinolate biosynthesis (map00966)

## Genes in model organisms
Arabidopsis thaliana (thale cress): AT2G25450, AT2G30830

## Cross-references
GO: 0062131

## References
Hansen BG et al. A novel 2-oxoacid-dependent dioxygenase involved in the formation of the  goiterogenic 2-hydroxybut-3-enyl glucosinolate and generalist insect resistance  in Arabidopsis, Plant Physiol 148:2096-108 (2008) doi:10.1104/pp.108.129981
